# Phosphatidylinositol trisphosphate

SwissLipids class SLM:000477288.
Abbreviation: PIP3
Parent class: Glycerophosphoinositoltrisphosphates
Formula: C11H13O22P4R2
ChEBI: CHEBI:83193
Subclasses: 1,2-diacyl-sn-glycero-3-phospho-1D-myo-inositol-3,4,5-trisphosphate
Lipid structures in the class: 6556